EC 1.3.1.100: chanoclavine-I aldehyde reductase (BRENDA)
Reaction: dihydrochanoclavine-I aldehyde + NADP+ = chanoclavine-I aldehyde + NADPH + H+
Class: Oxidoreductases > Acting on the CH-CH group of donors > With NAD+ or NADP+ as acceptor
Synonyms: EasA, FgaOx3, FgaOx3Pr3, old yellow enzyme
MetaCyc pathways: fumigaclavine biosynthesis

Protein in Aspergillus fumigatus: easA (Q4WZ70) [Xie 2011, Chilton 2014, Gerhards 2017]; Ox3 (V5IVA1) [Wallwey 2010]; studied in [Coyle 2010, Cheng 2010]
Natural substrates and products in Aspergillus fumigatus: chanoclavine-I aldehyde + NADH + H+ -> dihydrochanoclavine-I aldehyde + NAD+ [Xie 2011]; chanoclavine-I aldehyde + NADPH + H+ -> dihydrochanoclavine-I aldehyde + NADP+ [Gerhards 2017]
Substrates and products in Aspergillus fumigatus: chanoclavine-I aldehyde + NADH + H+ -> dihydrochanoclavine-I aldehyde + NAD+ (in the presence of FgaFS only) [Wallwey 2010]; the enzyme is more active in the presence of FMN and NADH than other combinations, e.g. FMN and NADPH, FAD and NADH or FAD and NADPH [Wallwey 2010]; chanoclavine-I aldehyde + NADPH + H+ -> dihydrochanoclavine-I aldehyde + NADP+ [Cheng 2010]
Cofactors in Aspergillus fumigatus: FMN [Xie 2011, Wallwey 2010, Chilton 2014, Gerhards 2017]; NADH [Xie 2011, Wallwey 2010]; NADP+ [Coyle 2010]; NADPH [Cheng 2010, Gerhards 2017]
KM in Aspergillus fumigatus: 0.0401 mM for NADPH (pH and temperature not specified in the publication) [Cheng 2010]; 0.048 mM for chanoclavine-I aldehyde (pH and temperature not specified in the publication) [Cheng 2010]
kcat in Aspergillus fumigatus: 38.5 s-1 for chanoclavine-I aldehyde (pH and temperature not specified in the publication) [Cheng 2010]
Function in Aspergillus fumigatus: malfunction (disruption of the easA gene leads to accumulation of chanoclavine-I and chanoclavine-I-aldehyde) [Coyle 2010]; metabolism (the enzyme is required for incorporation of chanoclavine-I-aldehyde into more-complex ergot alkaloids, presumably by reducing the double bond conjugated to the aldehyde group, thus facilitating ring closure) [Coyle 2010]
Subunits in Aspergillus fumigatus: monomer (1 * 45000, SDS-PAGE) [Wallwey 2010]
Molecular weight in Aspergillus fumigatus: 45000 Da (1 * 45000, SDS-PAGE) [Wallwey 2010]; 46000 Da (gel filtration) [Wallwey 2010]
Crystal structure in Aspergillus fumigatus: to 1.8 A resolution. EasA is a strong structural homolog of old yellow enzyme OYE. The structure is a classic alpha/beta-barrel built up by consecutive alpha/beta motifs to form a central eight-stranded parallel beta-barrel surrounded by alpha-helices. The N-terminus forms a short antiparallel two-stranded beta-sheet that closes off the back of the barrel. The FMN is bound at the other end of the barrel [Chilton 2014]
Cloning in Aspergillus fumigatus: expressed in Escherichia coli [Xie 2011]; expressed in Escherichia coli XL1 Blue MRF cells [Wallwey 2010]; expressed in Escherichia coli BL21(DE3) cells [Cheng 2010]; expression in Escherichia coli [Chilton 2014]
Purification in Aspergillus fumigatus: Ni-NTA agarose column chromatography [Xie 2011, Wallwey 2010]; Ni-NTA column chromatography [Cheng 2010]
Names used in Aspergillus fumigatus: FgaOx3 [Xie 2011, Wallwey 2010, Gerhards 2017]; old yellow enzyme [Xie 2011, Wallwey 2010, Cheng 2010]; EasA [Coyle 2010, Cheng 2010, Chilton 2014]

Protein in Penicillium roqueforti: fgaOx3 (W6Q9S9) [Gerhards 2017]
Natural substrates and products in Penicillium roqueforti: chanoclavine-I aldehyde + NADPH + H+ -> dihydrochanoclavine-I aldehyde + NADP+ [Gerhards 2017]
Cofactors in Penicillium roqueforti: FMN [Gerhards 2017]; NADPH [Gerhards 2017]
Subunits in Penicillium roqueforti: x * 45000, His6-tagged enzyme, SDS-PAGE [Gerhards 2017]
Cloning in Penicillium roqueforti: expressed in Escherichia coli M15 cells [Gerhards 2017]
Purification in Penicillium roqueforti: Ni-NTA agarose resin column chromatography [Gerhards 2017]
Names used in Penicillium roqueforti: FgaOx3Pr3 [Gerhards 2017]

Protein in Aspergillus fumigatus B5233: Ox3 (V5IVA1) [Wallwey 2010]
Substrates and products in Aspergillus fumigatus B5233: chanoclavine-I aldehyde + NADH + H+ -> dihydrochanoclavine-I aldehyde + NAD+ (in the presence of FgaFS only) [Wallwey 2010]; the enzyme is more active in the presence of FMN and NADH than other combinations, e.g. FMN and NADPH, FAD and NADH or FAD and NADPH [Wallwey 2010]

Protein in Aspergillus fumigatus ATCC MYA-4609: easA (Q4WZ70) [Chilton 2014, Gerhards 2017]
Natural substrates and products in Aspergillus fumigatus ATCC MYA-4609: chanoclavine-I aldehyde + NADPH + H+ -> dihydrochanoclavine-I aldehyde + NADP+ [Gerhards 2017]

Protein in Penicillium roqueforti FM164: fgaOx3 (W6Q9S9) [Gerhards 2017]
Natural substrates and products in Penicillium roqueforti FM164: chanoclavine-I aldehyde + NADPH + H+ -> dihydrochanoclavine-I aldehyde + NADP+ [Gerhards 2017]

Protein in Aspergillus fumigatus FGSC A1141: studied in [Coyle 2010]

Protein in no activity in Claviceps purpurea: studied in [Gerhards 2017]

References:
[Xie 2011] Xie, X.; Wallwey, C.; Matuschek, M.; Steinbach, K.; Li, S.M. Formyl migration product of chanoclavine-I aldehyde in the presence of the old yellow enzyme FgaOx3 from Aspergillus fumigatus: a NMR structure elucidation (2011), Magn. Reson. Chem., 49, 678-681.
[Wallwey 2010] Wallwey, C.; Matuschek, M.; Xie, X.; Li, S. Ergot alkaloid biosynthesis in Aspergillus fumigatus: Conversion of chanoclavine-I aldehyde to festuclavine by the festuclavine synthase FgaFS in the presence of the old yellow enzyme FgaOx3 (2010), Org. Biomol. Chem., 8, 3500-3508.
[Coyle 2010] Coyle, C.M.; Cheng, J.Z.; OConnor, S.E.; Panaccione, D.G. An old yellow enzyme gene controls the branch point between Aspergillus fumigatus and Claviceps purpurea ergot alkaloid pathways (2010), Appl. Environ. Microbiol., 76, 3898-3903.
[Cheng 2010] Cheng, J.; Coyle, C.; Panaccione, D.; O'Connor, S. A role for old yellow enzyme in ergot alkaloid biosynthesis (2010), J. Am. Chem. Soc., 132, 1776-1777.
[Chilton 2014] Chilton, A.S.; Ellis, A.L.; Lamb, A.L. Structure of an Aspergillus fumigatus old yellow enzyme (EasA) involved in ergot alkaloid biosynthesis (2014), Acta Crystallogr. Sect. F, 70, 1328-1332 .
[Gerhards 2017] Gerhards, N.; Li, S.M. A bifunctional old yellow enzyme from Penicillium roqueforti is involved in ergot alkaloid biosynthesis (2017), Org. Biomol. Chem., 15, 8059-8071 .